AP20187
organism not stated, Comparative Toxicogenomics Database, MeSH C463061

AP20187 results in increased activity of protein mutant form:
- IGF1R, INSR (PMID 29330302)
